MRPL51 (SGD:S000006304)
Organism: Saccharomyces cerevisiae S288C
Type: Gene Ontology causal activity model

Annotated activities:
- MRPL51 acts in cell redox homeostasis [mutant phenotype: PMID 31374566]
- MRPL51 acts in mitochondrial translation [curator inference: PMID 12392552]
- MRPL51 has structural constituent of ribosome [direct assay: PMID 12392552]
Other statements:
- MRPL51 (located in mitochondrion) [direct assay: PMID 31374566]
- MRPL51 (part of mitochondrial large ribosomal subunit) [direct assay: PMID 12392552]